One subsystem of Gautam2020-Metabolic network of Thermotoga sp. Strain RQ7 (BioModels BIOMD0000001092), a genome-scale metabolic model of Thermotoga sp. RQ7: 7 reactions and 3 genes.
The model assigns no subsystems; reactions are grouped by the KEGG pathway of their KEGG reaction, so a group may be only a fragment of its pathway.

1. 3,4-Dihydroxy-2-butanone-4-phosphate synthase, EC 4.1.99.12
   D Ribulose5 phosphate → 3,4-dihydroxy-2-butanone 4-phosphate + Formate + H  (cytosol)
   KEGG R07281; MetaNetX MNXR97178

2. Riboflavin synthase, EC 2.5.1.9, 2.5.1.78
   4-(1-D-Ribitylamino)-5-aminouracil + 3,4-dihydroxy-2-butanone 4-phosphate → 6,7-Dimethyl-8-(1-D-ribityl)lumazine + 2 H2O + Phosphate  (cytosol)
   KEGG R04457; MetaNetX MNXR97501

3. Riboflavin synthase, EC 2.5.1.9
   2 6,7-Dimethyl-8-(1-D-ribityl)lumazine → 4-(1-D-Ribitylamino)-5-aminouracil + Riboflavin  (cytosol)
   Genes: TRQ7_RS05130 and TRQ7_RS05140
   Rhea 20773, 20774; KEGG R00066; MetaNetX MNXR103430

4. Riboflavin kinase, EC 2.7.1.26
   ATP + Riboflavin → ADP + Flavin mononucleotide + H  (cytosol)
   Genes: TRQ7_RS00350
   Rhea 14360, 14359; KEGG R00549; MetaNetX MNXR103429

5. FMN adenylyltransferase, EC 2.7.7.2
   ATP + Flavin mononucleotide + H → FAD + Diphosphate  (cytosol)
   Genes: TRQ7_RS00350
   Rhea 17239, 17240; KEGG R00161; MetaNetX MNXR95501

6. 5-amino-6-(5-phosphoribosylamino)uracil reductase, EC 1.1.1.193
   5-Amino-6-(5'-phosphoribosylamino)uracil + H + NADPH → 5-Amino-6-(5'-phosphoribitylamino)uracil + NADP  (cytosol)
   Rhea 17848, 17846; KEGG R03458; MetaNetX MNXR95898

7. Pyrimidine phosphatase, EC 3.1.3.104, 3.1.3.-
   5-Amino-6-(5'-phosphoribitylamino)uracil + H2O → 4-(1-D-Ribitylamino)-5-aminouracil + Phosphate  (cytosol)
   Rhea 25197, 25200; KEGG R07280; MetaNetX MNXR96145

Subsystem: Riboflavin metabolism